Nedd4: innate immunity interactions
Curated in InnateDB. Organism: Mus musculus.

- Eed interacts with Nedd4 (physical association). coimmunoprecipitation, stem cell, embryo, PMID 24457600; affinity chromatography technology, PMID 24457600
- Ndfip1 interacts with Nedd4 (physical association). anti tag coimmunoprecipitation, kidney cell line, PMID 18819914; affinity chromatography technology, PMID 22417925; affinity technology, PMID 11042109; far western blotting, PMID 11042109
- Nedd4 interacts with Irf8 (physical association; Nedd4 dna). chromatin immunoprecipitation array, macrophage, ascites, PMID 21731497